# Sodium pyrophosphate (USAN)
KEGG drug D05873

## Properties
- Formula: P2O7. 4Na
- Exact mass: 265.871
- Mol weight: 265.9024

## Efficacy
- Pharmaceutic aid

## Cross-references
- CAS: 7722-88-5
- PubChem: 47207534
- LigandBox: D05873
- NIKKAJI: J9.299A
